Regulon: CueR regulon
Organism: Vibrio angustum S14
Source: RegPrecise 3
Regulator type: Transcription factor
Regulation mode: activator (repressor)
Size: 2 genes in 2 operons
Method: comparative genomics reconstruction; positions are relative to the first gene's start codon
Biological process: Copper resistance
Effector: Copper ion, (Cu+)
Regulator family: MerR
Regulator locus tag: VAS14_16481
Regulog: CueR - Vibrionales

Regulated operons:
- copA. Site: ACCTTACAGTAACTAGAAGGT at -107 (score 5.2). Genes: copA (VAS14_16476): Copper-translocating P-type ATPase (EC 3.6.3.4).
- cueR. Site: ACCTTCTAGTTACTGTAAGGT at -73 (score 5.2). Genes: cueR (VAS14_16481): Copper-responsive transcriptional regulator, MerR family.
